h2ax (ZFIN:ZDB-GENE-040426-987)
GO-CAM causal activity model. Organism: Danio rerio.

Annotated activities:
- h2ax acts causally upstream of or within DNA damage response [PMID 18974873]